Pathway figure: Signaling pathways of duck RIG-I in gene-edited DF1 chicken cells
Paper: Signaling pathways of duck RIG-I in gene-edited DF1 chicken cells. Hyeong Ju Ryu, et al. Poult Sci. 2025 Feb;104(2). PMC11743317, F6
Possible Homo sapiens genes, matched automatically to the figure's text: MAVS, IRF3, MX1, IRF7, IRF1, TLR3, TRIM25

Caption: The model of antiviral signaling pathway of duck RIG-I in chicken cells in which the chicken pathogen-recognition receptor (PRR) genes were completely knocked-out
